Pathway: biotin biosynthesis
Organism: Pseudomonas savastanoi pv. phaseolicola (strain 1448A / Race 6) (Pseudomonas syringae pv. phaseolicola (strain 1448A / Race 6))

Class: Cofactor biosynthesis

Member: 8-amino-7-oxononanoate synthase, gene bioF (PSPPH_4720), UniProt Q48CS2, EC 2.3.1.47
  6-carboxyhexanoyl-[ACP] + L-alanine + H(+) = (8S)-8-amino-7-oxononanoate + holo-[ACP] + CO2 [RHEA:42288]
  Cofactors: pyridoxal 5'-phosphate
  Evidence for the pathway: by sequence model

Sub-pathway: biotin from 7,8-diaminononanoate
Step 2 of 2: Biotin synthase, gene bioB (PSPPH_4721), UniProt Q48CS1, EC 2.8.1.6
  (4R,5S)-dethiobiotin + (sulfur carrier)-SH + 2 reduced [2Fe-2S]-[ferredoxin] + 2 S-adenosyl-L-methionine = (sulfur carrier)-H + biotin + 2 5'-deoxyadenosine + 2 L-methionine + 2 oxidized [2Fe-2S]-[ferredoxin] [RHEA:22060]
  Cofactors: [4Fe-4S] cluster, [2Fe-2S] cluster
  Function: Catalyzes the conversion of dethiobiotin (DTB) to biotin by the insertion of a sulfur atom into dethiobiotin via a radical-based mechanism.
  Evidence for the pathway: by sequence model
